Organism: Pseudomonas savastanoi pv. phaseolicola (strain 1448A / Race 6) (Pseudomonas syringae pv. phaseolicola (strain 1448A / Race 6))

Sub-pathway: CDP-diacylglycerol from sn-glycerol 3-phosphate
Step 1 of 3: Glycerol-3-phosphate acyltransferase, gene plsB (PSPPH_3853), UniProt Q48F46, EC 2.3.1.15
  sn-glycerol 3-phosphate + an acyl-CoA = a 1-acyl-sn-glycero-3-phosphate + CoA [RHEA:15325]
  Location: Cell inner membrane; Peripheral membrane protein; Cytoplasmic side
  Evidence for the pathway: by sequence model

Pathway: CDP-diacylglycerol biosynthesis (phospholipid metabolism) in Pseudomonas savastanoi pv. phaseolicola (strain 1448A / Race 6) (Pseudomonas syringae pv. phaseolicola (strain 1448A / Race 6)).
